Androstane-3,17-diol
Rattus norvegicus, Comparative Toxicogenomics Database, MeSH D015113

Androstane-3,17-diol results in increased expression of mRNA:
- Cyp11a1, Cyp19a1 (PMID 21273442)
- Aqp9 (PMID 17026757)

Androstane-3,17-diol results in increased expression of protein:
- Aqp9 (PMID 17026757)

Androstane-3,17-diol binds to protein:
- Esr2 (PMID 16452668)

Androstane-3,17-diol results in increased activity of protein:
- Esr2 (PMID 8650195)

Interactions in context:
- AKR1C14 protein results in increased chemical synthesis of Androstane-3,17-diol (PMID 28535922)
- [AKR1C14 protein results in increased metabolism of Dihydrotestosterone] which results in increased chemical synthesis of Androstane-3,17-diol (PMID 28535922)
- Androstane-3,17-diol inhibits the reaction [Estradiol binds to ESR2 protein] (PMID 8650195)
- 2,2-bis(4-hydroxyphenyl)-1,1,1-trichloroethane inhibits the reaction [LHB protein results in increased secretion of Androstane-3,17-diol] (PMID 24451217)
- Flurbiprofen inhibits the reaction [LHB protein results in increased chemical synthesis of Androstane-3,17-diol] (PMID 31184881)
- LHB protein results in increased chemical synthesis of Androstane-3,17-diol (PMID 31184881)
- LHB protein results in increased secretion of Androstane-3,17-diol (PMID 24451217)
- RDH16 protein results in increased metabolism of Androstane-3,17-diol (PMID 28535922)
- [RDH16 protein results in increased metabolism of Androstane-3,17-diol] which results in increased chemical synthesis of Dihydrotestosterone (PMID 28535922)

Effects on cell and tissue processes:
- [22-hydroxycholesterol results in increased androgen biosynthetic process] which results in increased chemical synthesis of Androstane-3,17-diol, in Leydig Cells, Cells, Cultured (PMID 31184881)
- [8-Bromo Cyclic Adenosine Monophosphate results in increased androgen biosynthetic process] which results in increased chemical synthesis of Androstane-3,17-diol, in Leydig Cells, Cells, Cultured (PMID 31184881)
- [Androstenedione results in increased androgen biosynthetic process] which results in increased chemical synthesis of Androstane-3,17-diol, in Leydig Cells, Cells, Cultured (PMID 31184881)
- [Dihydrotestosterone results in increased androgen biosynthetic process] which results in increased chemical synthesis of Androstane-3,17-diol, in Leydig Cells, Cells, Cultured (PMID 31184881)
- Flurbiprofen inhibits the reaction [[8-Bromo Cyclic Adenosine Monophosphate results in increased androgen biosynthetic process] which results in increased chemical synthesis of Androstane-3,17-diol], in Leydig Cells, Cells, Cultured (PMID 31184881)
- Flurbiprofen inhibits the reaction [[Dihydrotestosterone results in increased androgen biosynthetic process] which results in increased chemical synthesis of Androstane-3,17-diol], in Leydig Cells, Cells, Cultured (PMID 31184881)
- Flurbiprofen inhibits the reaction [[Pregnenolone results in increased androgen biosynthetic process] which results in increased chemical synthesis of Androstane-3,17-diol], in Leydig Cells, Cells, Cultured (PMID 31184881)
- Flurbiprofen inhibits the reaction [[Progesterone results in increased androgen biosynthetic process] which results in increased chemical synthesis of Androstane-3,17-diol], in Leydig Cells, Cells, Cultured (PMID 31184881)
- Flurbiprofen inhibits the reaction [[Testosterone results in increased androgen biosynthetic process] which results in increased chemical synthesis of Androstane-3,17-diol], in Leydig Cells, Cells, Cultured (PMID 31184881)
- [mono-benzyl phthalate results in decreased androgen biosynthetic process] which results in decreased abundance of Androstane-3,17-diol, in Leydig Cells (PMID 31319113)
- [Pregnenolone results in increased androgen biosynthetic process] which results in increased chemical synthesis of Androstane-3,17-diol, in Leydig Cells, Cells, Cultured (PMID 31184881)
- [Progesterone results in increased androgen biosynthetic process] which results in increased chemical synthesis of Androstane-3,17-diol, in Leydig Cells, Cells, Cultured (PMID 31184881)
- [Testosterone results in increased androgen biosynthetic process] which results in increased chemical synthesis of Androstane-3,17-diol, in Leydig Cells, Cells, Cultured (PMID 31184881)
- [22-hydroxycholesterol affects androgen metabolic process] which results in increased abundance of Androstane-3,17-diol, in Leydig Cells, Cells, Cultured (PMID 27148549)
- [8-Bromo Cyclic Adenosine Monophosphate affects androgen metabolic process] which results in increased abundance of Androstane-3,17-diol, in Leydig Cells, Cells, Cultured (PMID 27148549)
- [Androstenedione affects androgen metabolic process] which results in increased abundance of Androstane-3,17-diol, in Leydig Cells, Cells, Cultured (PMID 27148549)
- [Dibutyl Phthalate affects androgen metabolic process] results in decreased abundance of [Testosterone co-treated with Androstane-3,17-diol], in Leydig Cells, Cells, Cultured (PMID 27148549)
- [Dibutyl Phthalate affects androgen metabolic process] which results in decreased abundance of Androstane-3,17-diol, in Leydig Cells, Cells, Cultured (PMID 27148549)
- Dibutyl Phthalate inhibits the reaction [[22-hydroxycholesterol affects androgen metabolic process] which results in increased abundance of Androstane-3,17-diol], in Leydig Cells, Cells, Cultured (PMID 27148549)
- Dibutyl Phthalate inhibits the reaction [[8-Bromo Cyclic Adenosine Monophosphate affects androgen metabolic process] which results in increased abundance of Androstane-3,17-diol], in Leydig Cells, Cells, Cultured (PMID 27148549)
- Dibutyl Phthalate inhibits the reaction [[Androstenedione affects androgen metabolic process] which results in increased abundance of Androstane-3,17-diol], in Leydig Cells, Cells, Cultured (PMID 27148549)
- Dibutyl Phthalate inhibits the reaction [[Dihydrotestosterone affects androgen metabolic process] which results in increased abundance of Androstane-3,17-diol], in Leydig Cells, Cells, Cultured (PMID 27148549)
- Dibutyl Phthalate inhibits the reaction [[LHB protein affects androgen metabolic process] which results in increased abundance of Androstane-3,17-diol], in Leydig Cells, Cells, Cultured (PMID 27148549)
- Dibutyl Phthalate inhibits the reaction [[Pregnenolone affects androgen metabolic process] which results in increased abundance of Androstane-3,17-diol], in Leydig Cells, Cells, Cultured (PMID 27148549)
- Dibutyl Phthalate inhibits the reaction [[Progesterone affects androgen metabolic process] which results in increased abundance of Androstane-3,17-diol], in Leydig Cells, Cells, Cultured (PMID 27148549)
- Dibutyl Phthalate inhibits the reaction [[Testosterone affects androgen metabolic process] which results in increased abundance of Androstane-3,17-diol], in Leydig Cells, Cells, Cultured (PMID 27148549)
- [Dihydrotestosterone affects androgen metabolic process] which results in increased abundance of Androstane-3,17-diol, in Leydig Cells, Cells, Cultured (PMID 27148549)
- [LHB protein affects androgen metabolic process] which results in increased abundance of Androstane-3,17-diol, in Leydig Cells, Cells, Cultured (PMID 27148549)
- [monobutyl phthalate affects androgen metabolic process] results in decreased abundance of [Testosterone co-treated with Androstane-3,17-diol], in Leydig Cells, Cells, Cultured (PMID 27148549)
- [monobutyl phthalate affects androgen metabolic process] which results in decreased abundance of Androstane-3,17-diol, in Leydig Cells, Cells, Cultured (PMID 27148549)
- monobutyl phthalate inhibits the reaction [[22-hydroxycholesterol affects androgen metabolic process] which results in increased abundance of Androstane-3,17-diol], in Leydig Cells, Cells, Cultured (PMID 27148549)
- monobutyl phthalate inhibits the reaction [[8-Bromo Cyclic Adenosine Monophosphate affects androgen metabolic process] which results in increased abundance of Androstane-3,17-diol], in Leydig Cells, Cells, Cultured (PMID 27148549)
- monobutyl phthalate inhibits the reaction [[LHB protein affects androgen metabolic process] which results in increased abundance of Androstane-3,17-diol], in Leydig Cells, Cells, Cultured (PMID 27148549)
- monobutyl phthalate inhibits the reaction [[Testosterone affects androgen metabolic process] which results in increased abundance of Androstane-3,17-diol], in Leydig Cells, Cells, Cultured (PMID 27148549)
- [Pregnenolone affects androgen metabolic process] which results in increased abundance of Androstane-3,17-diol, in Leydig Cells, Cells, Cultured (PMID 27148549)
- [Progesterone affects androgen metabolic process] which results in increased abundance of Androstane-3,17-diol, in Leydig Cells, Cells, Cultured (PMID 27148549)
- [Testosterone affects androgen metabolic process] which results in increased abundance of Androstane-3,17-diol, in Leydig Cells, Cells, Cultured (PMID 27148549)
- [Flurbiprofen results in increased positive regulation of reactive oxygen species biosynthetic process] which results in decreased chemical synthesis of Androstane-3,17-diol, in Leydig Cells, Cells, Cultured (PMID 31184881)
